# CCND1 (part 2 of 2)
Organism: Homo sapiens
Identifier: P24385
Protein name: G1/S-specific cyclin-D1

Regulation collected from pathway and interaction resources:
- STAT3 (Signal transducer and activator of transcription 3) activates (majority of sources) or inhibits CCND1 [ExTRI, HOCOMOCO, IntAct, KEGG, KEGG-MEDICUS, NTNU.Curated, RegNetwork, SIGNOR, TFactS, TRED, TRRUST, DoRothEA confidence A; PMID 11114718, 12147685, 15469392, 15994929, 16384639, 16510571, 16651438, 16912181, 17344214, 17761947, 17997399, 18177723, 18184402, 18988190, 19506034, 19880237, 19926637, 20160059, 20332458, 21163886, 21172343, 21344490, 21435102, 22218594, 22313388, 22349830, 22566696, 23329648, 23950841, 24499623]
- RELA (Transcription factor p65) activates (majority of sources) or inhibits CCND1 [DoRothEA-A, ExTRI, HTRI, HTRIdb, IntAct, KEGG, NTNU.Curated, RegNetwork, TFactS, TRED, TRRUST, DoRothEA confidence A; PMID 10409765, 10464245, 11861406, 12894581, 15755876, 15756023, 15856023, 15870875, 16453001, 16998474, 17098279, 17407600, 17673602, 17944672, 18174238, 18184402, 18226221, 18341653, 18566231, 19263436, 19766095, 19800042, 20103608, 20538607, 20922712, 21056029, 22306268, 22835384]
- SP1 (Transcription factor Sp1) induces transcription of CCND1 [DoRothEA-A, ExTRI, HTRI, HTRIdb, KEGG, NTNU.Curated, RegNetwork, TRED, TRRUST, DoRothEA confidence A; PMID 10497251, 10850422, 10908361, 11024050, 11410592, 12794082, 15870300, 15922873, 16267018, 17617380, 19755513, 19850937, 20435036, 22334592, 22415074, 22734486, 22911796, 9236224, 9407106, 9584162, 9637785]
- CTNNB1 (Catenin beta-1) activates (majority of sources) or inhibits CCND1 [KEGG, Pavlidis2021, SIGNOR, TFactS, TRRUST; PMID 10201372, 10318916, 10915780, 11943708, 12095419, 12589056, 12782598, 14557550, 15111320, 15592430, 15735151, 16628468, 17109766, 17360646, 17693601, 18679417, 19662654, 19778454, 20300972, 30519351]
- NFKB1 (Nuclear factor NF-kappa-B p105 subunit) activates (majority of sources) or inhibits CCND1 [ExTRI, KEGG, NTNU.Curated, RegNetwork, TFactS, TRED, TRRUST, DoRothEA confidence A; PMID 10409765, 10464245, 11861406, 12894581, 15756023, 15856023, 16453001, 17008396, 17098279, 17407600, 17673602, 17944672, 18184402, 18341653, 18566231, 19263436, 19766095, 20103608, 20538607, 22306268]
- CREB1 (Cyclic AMP-responsive element-binding protein 1) induces transcription of CCND1 [ExTRI, KEGG, NTNU.Curated, RegNetwork, TRED, DoRothEA confidence A; PMID 10201372, 10915780, 12391146, 12504100, 14764597, 15116100, 16503642, 16522741, 18713830, 18957421, 18988190, 22271686, 22751440, 23447091, 24065533, 9990041]
- TP53 (Cellular tumor antigen p53) represses transcription of CCND1 [ExTRI, NTNU.Curated, PAZAR, RegNetwork, TRED, TRRUST, DoRothEA confidence A; PMID 10082575, 10669755, 11798189, 12808109, 15205322, 16061648, 17942917, 18769160, 19086036, 19800042, 20554748, 20731879, 22270849, 24189068, 24460719, 8702807]
- E2F1 (Transcription factor E2F1) induces transcription of CCND1 [ExTRI, GEREDB, NTNU.Curated, PAZAR, Pavlidis2021, ReMap, RegNetwork, TFactS, TRED, TRRUST, DoRothEA confidence A; PMID 10504464, 10594784, 17998543, 19876926, 20220142, 20655656, 22768064, 23078099, 23543735, 7929342, 8137237, 8618861, 9584162]
- MYC (Myc proto-oncogene protein) activates (majority of sources) or inhibits CCND1 [DoRothEA-A, ExTRI, GOA, HTRI, HTRIdb, KEGG, NTNU.Curated, Pavlidis2021, ReMap, SIGNOR, TFactS, TRRUST, DoRothEA confidence A; PMID 11085504, 12835716, 14757441, 17881732, 18806825, 18809243, 19086036, 19698176, 19786833, 21933022, 7526316, 8196642, 8552398]
- ATF2 (Cyclic AMP-dependent transcription factor ATF-2) induces transcription of CCND1 [ExTRI, KEGG, NTNU.Curated, RegNetwork, TRED, TRRUST, DoRothEA confidence A; PMID 10066798, 10464245, 10500157, 10915780, 11410592, 11739785, 11850817, 15314161, 15691880, 16405968, 9990041]
- STAT5A (Signal transducer and activator of transcription 5A) induces transcription of CCND1 [ExTRI, KEGG, NTNU.Curated, RegNetwork, TFactS, TRED, TRRUST, DoRothEA confidence A; PMID 10064602, 14645506, 15885880, 16155412, 18024957, 18927468, 19426693, 20372799, 21719533, 23223023, 23504816]
- FOS (Protein c-Fos) represses transcription of CCND1 [ExTRI, JASPAR, KEGG, NTNU.Curated, PAZAR, RegNetwork, TRED, TRRUST, DoRothEA confidence A; PMID 11287611, 14508521, 15282324, 15994929, 19847806, 20188076, 21474819, 22550166, 23157741, 9710644]
- PPARG (Peroxisome proliferator-activated receptor gamma) represses transcription of CCND1 [ExTRI, GEREDB, NTNU.Curated, RegNetwork, TRED, TRRUST, DoRothEA confidence A; PMID 11287611, 14764597, 15041706, 15193259, 15486348, 18927468, 19075513, 20651819, 23455892]
- EGR1 (Early growth response protein 1) induces transcription of CCND1 [DoRothEA-A, ExTRI, HTRI, HTRIdb, NTNU.Curated, PAZAR, RegNetwork, TRED, TRRUST, DoRothEA confidence A; PMID 11502738, 16267018, 16547599, 16926376, 19850937, 20590664, 23872169, 9407106]
- LEF1 (Lymphoid enhancer-binding factor 1) induces transcription of CCND1 [ExTRI, JASPAR, KEGG, KEGG-MEDICUS, NTNU.Curated, Pavlidis2021, RegNetwork, SIGNOR, TRED, TRRUST, DoRothEA confidence A; PMID 10318916, 12748295, 15798764, 17360796, 17666529, 17885813, 19620402, 19653274]
- TCF7L2 (Transcription factor 7-like 2) induces transcription of CCND1 [ExTRI, HOCOMOCO, IntAct, JASPAR, KEGG, KEGG-MEDICUS, NTNU.Curated, Pavlidis2021, ReMap, DoRothEA confidence A; PMID 12235165, 15026412, 15126340, 17108104, 17360646, 17468517, 22005519, 22318732]
- ESR2 (Estrogen receptor beta) represses transcription of CCND1 [ExTRI, GEREDB, NTNU.Curated; PMID 11986316, 14729654, 14764652, 15313930, 18223478, 18607069, 23891847]
- KLF4 (Krueppel-like factor 4) inhibits (majority of sources) or activates CCND1 [DoRothEA-A, ExTRI, HTRI, HTRIdb, NTNU.Curated, TRRUST, DoRothEA confidence A; PMID 10908361, 11005769, 19737957, 21132436, 21224073, 23861801, 23884787]
- KLF5 (Krueppel-like factor 5) induces transcription of CCND1 [ExTRI, GEREDB, TRRUST, DoRothEA confidence D; PMID 14726538, 15077182, 16102754, 17178721, 19189969, 20037604, 21953463]
- BCL3 (B-cell lymphoma 3 protein) induces transcription of CCND1 [ExTRI, GEREDB, NTNU.Curated; PMID 11713278, 12808109, 20420878, 20731879, 24189068]
- PGR (Progesterone receptor) induces transcription of CCND1 [ExTRI, IntAct, KEGG, KEGG-MEDICUS, NTNU.Curated, TRRUST, DoRothEA confidence A; PMID 15282324, 20479568, 22396492, 22542550, 22892083]
- TAF1 (Transcription initiation factor TFIID subunit 1) induces transcription of CCND1 [ExTRI, GEREDB, NTNU.Curated; PMID 10086334, 12569092, 15870300, 15893730, 22711989]
- GLI1 (Transcription activator GLI1) induces transcription of CCND1 [ExTRI, GEREDB, KEGG, NTNU.Curated, SIGNOR; PMID 18524848, 19860666, 23074268, 23740243]
- HIF1A (Hypoxia-inducible factor 1-alpha) activates (majority of sources) or inhibits CCND1 [ExTRI, GEREDB, NTNU.Curated, RegNetwork, TRED, TRRUST, DoRothEA confidence A; PMID 15991006, 20179204, 20360945, 23455892]
- JUNB (Transcription factor JunB) represses transcription of CCND1 [ExTRI, NTNU.Curated; PMID 10790372, 11402335, 15706412, 20200942]
- POU2F1 (POU domain, class 2, transcription factor 1) induces transcription of CCND1 [ExTRI, NTNU.Curated, RegNetwork, TRED, TRRUST, DoRothEA confidence A; PMID 12391146, 14645506, 15282324, 15885880]
- STAT5B (Signal transducer and activator of transcription 5B) induces transcription of CCND1 [ExTRI, GEREDB, KEGG, RegNetwork, TFactS, TRED, TRRUST, DoRothEA confidence A; PMID 14645506, 16155412, 18550772, 23504816]
- AR (Androgen receptor) induces transcription of CCND1 [ExTRI, NTNU.Curated, RegNetwork, TRED, DoRothEA confidence D; PMID 18692155, 20421209, 22654108]
- ATF3 (Cyclic AMP-dependent transcription factor ATF-3) represses transcription of CCND1 [ExTRI, NTNU.Curated; PMID 11375399, 16469745, 16984628]
- BHLHE40 (Class E basic helix-loop-helix protein 40) represses transcription of CCND1 [ExTRI, NTNU.Curated; PMID 21506129, 22905217, 23423709]
- BHLHE41 (Class E basic helix-loop-helix protein 41) represses transcription of CCND1 [ExTRI, TRRUST, DoRothEA confidence D; PMID 15448136, 18223678, 20821348]
- CEBPB (CCAAT/enhancer-binding protein beta) induces transcription of CCND1 [ExTRI, GEREDB, NTNU.Curated; PMID 11162569, 12810706, 22242598]
- E2F4 (Transcription factor E2F4) induces transcription of CCND1 [ExTRI, NTNU.Curated, RegNetwork, TFactS, TRED, TRRUST, DoRothEA confidence A; PMID 10594784, 7929342, 9584162]
- FOXM1 (Forkhead box protein M1) induces transcription of CCND1 [ExTRI, NTNU.Curated, TFe, DoRothEA confidence A; PMID 11572993, 19097132, 23812424]
- GLI3 (Transcription activator GLI3) induces transcription of CCND1 [Pavlidis2021, SIGNOR; PMID 17419683, 19860666, 22465667]
- JARID2 (Protein Jumonji) represses transcription of CCND1 [ExTRI, NTNU.Curated; PMID 12852854, 19010785, 21447557]
- NCOA3 (Nuclear receptor coactivator 3) induces transcription of CCND1 [ExTRI, SIGNOR; PMID 11358796, 15808510, 19095746]
- NFKB2 (Nuclear factor NF-kappa-B p100 subunit) induces transcription of CCND1 [ExTRI, NTNU.Curated; PMID 12808109, 16990795, 20420878]
- TCF4 (Transcription factor 4) induces transcription of CCND1 [ENCODE-proximal, HOCOMOCO, ReMap, SIGNOR, TRRUST, DoRothEA confidence A; PMID 19662654, 19778454, 20459685]
- THRB (Thyroid hormone receptor beta) represses transcription of CCND1 [ExTRI, GEREDB, KEGG; PMID 12951064, 15601836, 18037966]
- YBX3 (Y-box-binding protein 3) induces transcription of CCND1 [ExTRI, NTNU.Curated; PMID 16508013, 19730435, 20133805]
- ZBTB33 (Transcriptional regulator Kaiso) represses transcription of CCND1 [ExTRI, NTNU.Curated, ReMap, DoRothEA confidence D; PMID 22276175, 23226276, 24979278]
- BTG2 (Protein BTG2) represses transcription of CCND1 [TRRUST; PMID 15870875, 16849553]
- CREM (cAMP-responsive element modulator) represses transcription of CCND1 [ExTRI, NTNU.Curated; PMID 17185632, 22488648]
- ETS1 (Protein C-ets-1) induces transcription of CCND1 [ExTRI, KEGG, NTNU.Curated, PAZAR, ReMap, TFactS, DoRothEA confidence A; PMID 15579511, 19499154]
- EZH2 (Histone-lysine N-methyltransferase EZH2) induces transcription of CCND1 [TRRUST; PMID 20132185, 21697275]
- FOXO1 (Forkhead box protein O1) represses transcription of CCND1 [ExTRI, KEGG, NTNU.Curated, TFactS, DoRothEA confidence A; PMID 12391153, 22266855]
- FOXO3 (Forkhead box protein O3) represses transcription of CCND1 [ExTRI, KEGG, TFactS, DoRothEA confidence A; PMID 12391153, 21294163]
- GATA3 (Trans-acting T-cell-specific transcription factor GATA-3) induces transcription of CCND1 [ExTRI, NTNU.Curated, PAZAR, DoRothEA confidence D; PMID 20154722, 23851505]
- GLI2 (Transcription activator GLI2) induces transcription of CCND1 [GEREDB, KEGG, TFactS, DoRothEA confidence A; PMID 12533516, 14691458]
- HDAC1 (Histone deacetylase 1) inhibits (majority of sources) or activates CCND1 [TRRUST; PMID 20049841, 20821348]
- JUND (Transcription factor JunD) induces transcription of CCND1 [ExTRI, TRRUST, DoRothEA confidence D; PMID 18174238, 20220142]
- KLF8 (Krueppel-like factor 8) induces transcription of CCND1 [ExTRI, NTNU.Curated; PMID 12820964, 21518760]
- NANOG (Homeobox protein NANOG) induces transcription of CCND1 [ENCODE-distal, HOCOMOCO, NTNU.Curated, TRRUST, DoRothEA confidence C; PMID 22378194, 22381696]
- NKX3-1 (Homeobox protein Nkx-3.1) represses transcription of CCND1 [ExTRI, TRRUST, DoRothEA confidence D; PMID 17639064, 22179513]
- NR0B2 (Nuclear receptor subfamily 0 group B member 2) represses transcription of CCND1 [ExTRI, GEREDB, NTNU.Curated; PMID 12571228, 18537191]
- NR3C1 (Glucocorticoid receptor) represses transcription of CCND1 [ExTRI, NTNU.Curated, TRRUST, DoRothEA confidence D; PMID 16644723, 18097517]
- POU5F1 (POU domain, class 5, transcription factor 1) induces transcription of CCND1 [ExTRI, NTNU.Curated, Pavlidis2021; PMID 23433354, 25128069]
- RUNX3 (Runt-related transcription factor 3) represses transcription of CCND1 [ExTRI, NTNU.Curated, TRRUST, DoRothEA confidence D; PMID 15930301, 24042352]
- SNAI2 (Zinc finger protein SNAI2) represses transcription of CCND1 [ExTRI, NTNU.Curated, SIGNOR; PMID 20564361, 21044962]
- SOX17 (Transcription factor SOX-17) induces transcription of CCND1 [ExTRI, NTNU.Curated; PMID 19479035, 21957254]
- SOX2 (Transcription factor SOX-2) induces transcription of CCND1 [ExTRI, NTNU.Curated, PAZAR, Pavlidis2021, TRRUST, DoRothEA confidence A; PMID 18456656, 25482558]
- SOX6 (Transcription factor SOX-6) represses transcription of CCND1 [ExTRI, GEREDB, NTNU.Curated, TRRUST, DoRothEA confidence D; PMID 17412698, 21084391]
- SP3 (Transcription factor Sp3) induces transcription of CCND1 [ExTRI, NTNU.Curated, RegNetwork, TRED, TRRUST, DoRothEA confidence A; PMID 20435036, 22334592]
- SP4 (Transcription factor Sp4) induces transcription of CCND1 [ExTRI, HOCOMOCO, NTNU.Curated, RegNetwork, TRED, TRRUST, DoRothEA confidence A; PMID 20435036, 22334592]
- TEAD1 (Transcriptional enhancer factor TEF-1) induces transcription of CCND1 [SIGNOR; PMID 20153295, 22286761]
- AHR (Aryl hydrocarbon receptor) induces transcription of CCND1 [ExTRI, NTNU.Curated, TRRUST, DoRothEA confidence D; PMID 24380854]
- BRCA1 (Breast cancer type 1 susceptibility protein) induces transcription of CCND1 [TRRUST; PMID 12032322]
- CDX2 (Homeobox protein CDX-2) represses transcription of CCND1 [ExTRI, NTNU.Curated; PMID 17468517]
- CEBPD (CCAAT/enhancer-binding protein delta) induces transcription of CCND1 [ExTRI, GEREDB, ReMap, RegNetwork, TRED, DoRothEA confidence B; PMID 20439707]
- CTCF (Transcriptional repressor CTCF) induces transcription of CCND1 [ENCODE-distal, PAZAR, TRRUST, DoRothEA confidence A; PMID 18625744]
- DNMT3A (DNA (cytosine-5)-methyltransferase 3A) represses transcription of CCND1 [GOA, SIGNOR; PMID 19786833]
- E2F8 (Transcription factor E2F8) induces transcription of CCND1 [TRRUST, DoRothEA confidence D; PMID 20068156]
- ELK3 (ETS domain-containing protein Elk-3) represses transcription of CCND1 [ExTRI, NTNU.Curated; PMID 15684718]
- ENO1 (Alpha-enolase) induces transcription of CCND1 [ExTRI, NTNU.Curated; PMID 15805119]
- EP300 (Histone acetyltransferase p300) induces transcription of CCND1 [ENCODE-distal, TRRUST; PMID 20101207]
- EWSR1 (RNA-binding protein EWS) induces transcription of CCND1 [ExTRI, NTNU.Curated; PMID 18413612]
- FHL2 (Four and a half LIM domains protein 2) represses transcription of CCND1 [TRRUST; PMID 21377781]
- FLI1 (Friend leukemia integration 1 transcription factor) induces transcription of CCND1 [ExTRI, NTNU.Curated, RegNetwork, TRED, DoRothEA confidence D; PMID 18413612]
- FOSB (Protein FosB) induces transcription of CCND1 [ExTRI, GEREDB, NTNU.Curated; PMID 9710644]
- FOXA1 (Hepatocyte nuclear factor 3-alpha) induces transcription of CCND1 [ExTRI, NTNU.Curated, PAZAR, DoRothEA confidence D; PMID 16980581]
- FOXE1 (Forkhead box protein E1) represses transcription of CCND1 [ExTRI, NTNU.Curated; PMID 22521644]
- GATA4 (Transcription factor GATA-4) induces transcription of CCND1 [ExTRI, GOA, NTNU.Curated; PMID 23558708]
- GH1 (Somatotropin) induces transcription of CCND1 [SIGNOR; PMID 15665309]
- GLI1+GLI2 complex induces transcription of CCND1 [SIGNOR; PMID 32766732]
- HEXIM1 (Protein HEXIM1) represses transcription of CCND1 [TRRUST; PMID 18757415]
- HIVEP1 (Zinc finger protein 40) induces transcription of CCND1 [NTNU.Curated; PMID 15805119]
- HOXA1 (Homeobox protein Hox-A1) induces transcription of CCND1 [GOA, TRRUST, DoRothEA confidence D; PMID 15665309]
- HOXB13 (Homeobox protein Hox-B13) represses transcription of CCND1 [ExTRI, GOA; PMID 15126340]
- HOXB7 (Homeobox protein Hox-B7) induces transcription of CCND1 [TRRUST, DoRothEA confidence D; PMID 21474578]
- HTATIP2 (Protein HTATIP2) represses transcription of CCND1 [ExTRI, NTNU.Curated; PMID 25135222]
- ID1 (DNA-binding protein inhibitor ID-1) induces transcription of CCND1 [ExTRI, NTNU.Curated; PMID 19079342]
- ING4 (Inhibitor of growth protein 4) represses transcription of CCND1 [TRRUST; PMID 18399550]
- IRF1 (Interferon regulatory factor 1) represses transcription of CCND1 [ExTRI, NTNU.Curated; PMID 17409403]
- ISL1 (Insulin gene enhancer protein ISL-1) induces transcription of CCND1 [ExTRI, NTNU.Curated; PMID 21829621]
- KDM4B (Lysine-specific demethylase 4B) regulates transcription of CCND1 [TRRUST; PMID 20682797]
- KLF17 (Krueppel-like factor 17) represses transcription of CCND1 [ExTRI, NTNU.Curated; PMID 25111898]
- KLF6 (Krueppel-like factor 6) represses transcription of CCND1 [TRRUST, DoRothEA confidence D; PMID 18822210]
- LIN28A (Protein lin-28 homolog A) induces transcription of CCND1 [TRRUST, DoRothEA confidence D; PMID 22467868]
- MAX (Protein max) represses transcription of CCND1 [ENCODE-distal, ExTRI, KEGG, NTNU.Curated, ReMap, DoRothEA confidence B; PMID 8196642]
- MECP2 (Methyl-CpG-binding protein 2) represses transcription of CCND1 [SIGNOR, TRRUST, DoRothEA confidence D; PMID 15870696]
- MEIS1 (Homeobox protein Meis1) induces transcription of CCND1 [ExTRI, GEREDB, NTNU.Curated; PMID 18216175]
- MYB (Transcriptional activator Myb) induces transcription of CCND1 [ExTRI, NTNU.Curated; PMID 15922873]
- MYBL2 (Myb-related protein B) induces transcription of CCND1 [ExTRI, NTNU.Curated, TRRUST, DoRothEA confidence D; PMID 15922873]
- MYOD1 (Myoblast determination protein 1) induces transcription of CCND1 [ExTRI, NTNU.Curated; PMID 20940258]
- NCOR1 (Nuclear receptor corepressor 1) induces transcription of CCND1 [ExTRI, NTNU.Curated; PMID 18632669]
- NELFCD (Negative elongation factor C/D) represses transcription of CCND1 [TRRUST; PMID 20735431]
- NEUROG2 (Neurogenin-2) represses transcription of CCND1 [NTNU.Curated; PMID 22547683]
- NEUROG3 (Neurogenin-3) represses transcription of CCND1 [ExTRI, NTNU.Curated; PMID 24163148]
- NFATC1 (Nuclear factor of activated T-cells, cytoplasmic 1) induces transcription of CCND1 [ExTRI, NTNU.Curated; PMID 22566696]
- NFIC (Nuclear factor 1 C-type) represses transcription of CCND1 [ExTRI, NTNU.Curated; PMID 16980581]
- NOTCH1+NOTCH2+RBPJ complex induces transcription of CCND1 [SIGNOR; PMID 11486031]
- NOTCH1+NOTCH3+RBPJ complex induces transcription of CCND1 [SIGNOR; PMID 11486031]
- NOTCH1+NOTCH4+RBPJ complex induces transcription of CCND1 [SIGNOR; PMID 11486031]
- NOTCH1+RBPJ complex induces transcription of CCND1 [SIGNOR; PMID 11486031]
- NPM1 (Nucleophosmin) induces transcription of CCND1 [TRRUST; PMID 18625744]
- NR0B1 (Nuclear receptor subfamily 0 group B member 1) represses transcription of CCND1 [NTNU.Curated; PMID 20421209]
- NR1H4 (Bile acid receptor) represses transcription of CCND1 [ExTRI, NTNU.Curated; PMID 18981289]
- NR1I2 (Nuclear receptor subfamily 1 group I member 2) induces transcription of CCND1 [NTNU.Curated; PMID 19847806]
- NR2C2 (Nuclear receptor subfamily 2 group C member 2) induces transcription of CCND1 [ExTRI, NTNU.Curated; PMID 10048449]
- NR2F2 (COUP transcription factor 2) induces transcription of CCND1 [ExTRI, GEREDB, NTNU.Curated; PMID 10772965]
- NR4A1 (Nuclear receptor subfamily 4immunitygroup A member 1) represses transcription of CCND1 [ExTRI, NTNU.Curated; PMID 24047441]
- ONECUT1 (Hepatocyte nuclear factor 6) induces transcription of CCND1 [ExTRI, NTNU.Curated; PMID 16618419]
- PAX5 (Paired box protein Pax-5) represses transcription of CCND1 [TRRUST, DoRothEA confidence D; PMID 22105368]
- PIN1 (Peptidyl-prolyl cis-trans isomerase NIMA-interacting 1) induces transcription of CCND1 [GOA; PMID 11533658]
- PML (Protein PML) represses transcription of CCND1 [TRRUST; PMID 15529177]
- POU1F1 (Pituitary-specific positive transcription factor 1) induces transcription of CCND1 [ExTRI, NTNU.Curated; PMID 19808898]
- POU4F2 (POU domain, class 4, transcription factor 2) induces transcription of CCND1 [DoRothEA-A, GEREDB, GOA, HTRI, HTRIdb, TRRUST, DoRothEA confidence A; PMID 17637757]
- PPARA (Peroxisome proliferator-activated receptor alpha) represses transcription of CCND1 [ExTRI, KEGG, NTNU.Curated, RegNetwork, TRED, DoRothEA confidence A; PMID 16917105]
- RELB (Transcription factor RelB) induces transcription of CCND1 [ExTRI, NTNU.Curated; PMID 16260626]
- RNF14 (E3 ubiquitin-protein ligase RNF14) induces transcription of CCND1 [TRRUST; PMID 17510080]
- SIRT1 (NAD-dependent protein deacetylase sirtuin-1) represses transcription of CCND1 [TRRUST; PMID 21474819]
- SIX1 (Homeobox protein SIX1) induces transcription of CCND1 [ExTRI, NTNU.Curated; PMID 23527134]
- SMAD2 (SMAD family member 2) represses transcription of CCND1 [ExTRI, GEREDB, NTNU.Curated; PMID 18024957]
- SMAD3 (SMAD family member 3) induces transcription of CCND1 [GEREDB, NTNU.Curated; PMID 18024957]
- SMAD4 (SMAD family member 4) induces transcription of CCND1 [GEREDB, NTNU.Curated; PMID 18024957]
- SMARCA4 (SWI/SNF-related matrix-associated actin-dependent regulator of chromatin subfamily A member 4) represses transcription of CCND1 [TRRUST; PMID 18239461]
- SNIP1 (Smad nuclear-interacting protein 1) regulates transcription of CCND1 [TRRUST; PMID 17260016]
- SOX9 (Transcription factor SOX-9) induces transcription of CCND1 [ExTRI, NTNU.Curated, ReMap, DoRothEA confidence D; PMID 19725955]
- SP2 (Transcription factor Sp2) induces transcription of CCND1 [ExTRI, NTNU.Curated; PMID 24623314]
- STAT1 (Signal transducer and activator of transcription 1-alpha/beta) induces transcription of CCND1 [ExTRI, KEGG, NTNU.Curated, PAZAR, DoRothEA confidence A; PMID 21084836]
- TAL1 (T-cell acute lymphocytic leukemia protein 1) induces transcription of CCND1 [ExTRI, GEREDB, Pavlidis2021; PMID 16368887]
- TBX2 (T-box transcription factor TBX2) induces transcription of CCND1 [GOA; PMID 26486273]
- TCF7 (Transcription factor 7) induces transcription of CCND1 [JASPAR, KEGG, KEGG-MEDICUS, NTNU.Curated, DoRothEA confidence C; PMID 12951064]
- THAP11 (THAP domain-containing protein 11) represses transcription of CCND1 [ExTRI, NTNU.Curated; PMID 21400515]
- TSC22D3 (TSC22 domain family protein 3) induces transcription of CCND1 [TRRUST; PMID 19814803]
- UBTF (Nucleolar transcription factor 1) induces transcription of CCND1 [ExTRI, NTNU.Curated; PMID 12748295]
- USF1 (Upstream stimulatory factor 1) induces transcription of CCND1 [ExTRI, NTNU.Curated, ReMap, RegNetwork, TRED, DoRothEA confidence B; PMID 8196642]
- VHL (von Hippel-Lindau disease tumor suppressor) induces transcription of CCND1 [TRRUST; PMID 19238077]
- ZEB2 (Zinc finger E-box-binding homeobox 2) represses transcription of CCND1 [NTNU.Curated; PMID 19424592]
- ZIC1 (Zinc finger protein ZIC 1) induces transcription of CCND1 [ExTRI, NTNU.Curated; PMID 22799764]
- ZNF24 (Zinc finger protein 24) induces transcription of CCND1 [ExTRI, TRRUST, DoRothEA confidence D; PMID 22213192]
- Transcription factors without a cited paper, each regulates transcription of CCND1: CEBPA [PAZAR, RegNetwork, TRED, DoRothEA confidence A]
- Transcription factors without a cited paper, each induces transcription of CCND1: CREB3, NR1H3+RXRA, PPARA+RXRA [KEGG-MEDICUS]; TCF7L1 [HOCOMOCO, JASPAR, KEGG, KEGG-MEDICUS, DoRothEA confidence C]
- hsa-miR-16 targets the mRNA of CCND1 [miR2Disease, miRTarBase, miRecords, ncRDeathDB; PMID 18483394, 18701644, 18931683, 19549910, 19591824, 24148817, 31497196, 33122919, 25672252]
- hsa-miR-34a targets the mRNA of CCND1 [miRTarBase, miRecords, ncRDeathDB; PMID 18406353, 19461653, 20309880, 27220728, 18834855, 21399894, 22438124, 23298779]
- hsa-miR-15a-5p targets the mRNA of CCND1 [miR2Disease, miRTarBase, miRecords, ncRDeathDB; PMID 18931683, 19549910, 19591824, 26993269, 19823025, 22922827]
- hsa-miR-193b-3p targets the mRNA of CCND1 [miR2Disease, miRTarBase; PMID 20304954, 20655737, 26129688, 27071318, 27918099, 37686289]
- hsa-miR-195-5p targets the mRNA of CCND1 [miR2Disease, miRTarBase, miRecords; PMID 22217655, 23383003, 23451060, 24402230, 25823925, 19441017]
- hsa-miR-16-1* targets the mRNA of CCND1 [miRTarBase, ncRDeathDB; PMID 18483394, 19549910, 22922827, 25672252]
- hsa-miR-20;hsa-miR-20a targets the mRNA of CCND1 [miRTarBase; PMID 18695042, 21283765, 23836497, 34096637]
- hsa-miR-503 targets the mRNA of CCND1 [miRTarBase, miRecords; PMID 19538740, 19956200, 23731275, 31822509]
- hsa-let-7b-5p targets the mRNA of CCND1 [miR2Disease, miRTarBase, miRecords; PMID 18379589, 20133835, 23806108]
- hsa-miR-155-5p targets the mRNA of CCND1 [miRTarBase, miRecords; PMID 22858023, 26955820, 19538740]
- hsa-miR-34a* targets the mRNA of CCND1 [ncRDeathDB; PMID 21399894, 22438124, 23298779]
- hsa-miR-365 targets the mRNA of CCND1 [miRTarBase; PMID 22072615, 24149576, 24936138]
- hsa-let-7e-5p targets the mRNA of CCND1 [miRTarBase; PMID 21969366, 24100610]
- hsa-miR-15a-3p targets the mRNA of CCND1 [ncRDeathDB; PMID 19549910, 22922827]
- hsa-miR-16-2-3p targets the mRNA of CCND1 [ncRDeathDB; PMID 19549910, 25672252]
- hsa-miR-17-5p targets the mRNA of CCND1 [miR2Disease, miRTarBase; PMID 18695042, 21283765]
- hsa-miR-193;hsa-miR-193a targets the mRNA of CCND1 [miRTarBase; PMID 27307030, 32705210]
- hsa-miR-206 targets the mRNA of CCND1 [miRTarBase; PMID 24107628, 25111862]
- hsa-miR-302a-3p targets the mRNA of CCND1 [miRTarBase, miRecords; PMID 18710938, 21062975]
- hsa-miR-338 targets the mRNA of CCND1 [miRTarBase; PMID 22912826, 22942717]
- hsa-miR-34b-3p targets the mRNA of CCND1 [miRTarBase, ncRDeathDB; PMID 22113133, 23155254]
- hsa-miR-383-5p targets the mRNA of CCND1 [miRTarBase, ncRDeathDB; PMID 23640459, 25450356]
- hsa-miR-424-5p targets the mRNA of CCND1 [miRTarBase; PMID 18701644, 19956200]
- hsa-miR-449 targets the mRNA of CCND1 [miRTarBase; PMID 20948989, 24248414]
- hsa-miR-451a targets the mRNA of CCND1 [ncRDeathDB; PMID 20816946, 24218283]
- hsa-miR-451b targets the mRNA of CCND1 [ncRDeathDB; PMID 20816946, 24218283]
- hsa-let-7c-5p targets the mRNA of CCND1 [miRTarBase; PMID 33982124]
- hsa-let-7f-5p targets the mRNA of CCND1 [miRTarBase; PMID 22894925]
- hsa-miR-1-3p targets the mRNA of CCND1 [miRTarBase; PMID 27247259]
- hsa-miR-106a targets the mRNA of CCND1 [miRTarBase; PMID 23836497]
- hsa-miR-106b targets the mRNA of CCND1 [miRTarBase; PMID 21283765]
- hsa-miR-106b-3p targets the mRNA of CCND1 [miRTarBase; PMID 34197043]
- hsa-miR-10b* targets the mRNA of CCND1 [miRTarBase; PMID 35236936]
- hsa-miR-122* targets the mRNA of CCND1 [ncRDeathDB; PMID 19584283]
- hsa-miR-122a;hsa-miR-122 targets the mRNA of CCND1 [ncRDeathDB; PMID 19584283]
- hsa-miR-1301-3p targets the mRNA of CCND1 [miRTarBase; PMID 33987098]
- hsa-miR-130b* targets the mRNA of CCND1 [ncRDeathDB; PMID 23144465]
- hsa-miR-130b-3p targets the mRNA of CCND1 [ncRDeathDB; PMID 23144465]
- hsa-miR-134-3p targets the mRNA of CCND1 [miRTarBase; PMID 31426282]
- hsa-miR-138-5p targets the mRNA of CCND1 [miRTarBase; PMID 22739938]
- hsa-miR-145-3p targets the mRNA of CCND1 [miRTarBase; PMID 32588730]
- hsa-miR-152-3p targets the mRNA of CCND1 [miRTarBase; PMID 23174883]
- hsa-miR-15b targets the mRNA of CCND1 [miRTarBase; PMID 24995320]
- hsa-miR-15b-3p targets the mRNA of CCND1 [miRTarBase; PMID 33519190]
- hsa-miR-181a-5p targets the mRNA of CCND1 [miRTarBase; PMID 32566002]
- hsa-miR-181c targets the mRNA of CCND1 [miRTarBase; PMID 36676955]
- hsa-miR-1914 targets the mRNA of CCND1 [miRTarBase; PMID 31590696]
- hsa-miR-192* targets the mRNA of CCND1 [ncRDeathDB; PMID 25566965]
- hsa-miR-192-5p targets the mRNA of CCND1 [ncRDeathDB; PMID 25566965]
- hsa-miR-194-3p targets the mRNA of CCND1 [miRTarBase; PMID 33605558]
- hsa-miR-19a targets the mRNA of CCND1 [miRTarBase, miRecords; PMID 20133739]
- hsa-miR-19b-1-5p targets the mRNA of CCND1 [miRTarBase; PMID 22197821]
- hsa-miR-205-3p targets the mRNA of CCND1 [ncRDeathDB; PMID 21330408]
- hsa-miR-205-5p targets the mRNA of CCND1 [ncRDeathDB; PMID 21330408]
- hsa-miR-24-3p targets the mRNA of CCND1 [miRTarBase; PMID 23174883]
- hsa-miR-26a-5p targets the mRNA of CCND1 [miRTarBase; PMID 33857357]
- hsa-miR-27a targets the mRNA of CCND1 [miRTarBase; PMID 21569481]
- hsa-miR-2861 targets the mRNA of CCND1 [miRTarBase; PMID 27364926]
- hsa-miR-296 targets the mRNA of CCND1 [miRecords; PMID 20485139]
- hsa-miR-29a-3p targets the mRNA of CCND1 [miRTarBase; PMID 25889078]
- hsa-miR-302b targets the mRNA of CCND1 [ncRDeathDB; PMID 23845851]
- hsa-miR-302b-5p targets the mRNA of CCND1 [ncRDeathDB; PMID 23845851]
- hsa-miR-302c-3p targets the mRNA of CCND1 [miRTarBase, miRecords; PMID 21062975]
- hsa-miR-33b targets the mRNA of CCND1 [miRTarBase; PMID 31822509]
- hsa-miR-340-5p targets the mRNA of CCND1 [miRTarBase; PMID 25817794]
- hsa-miR-34b;hsa-miR-34b* targets the mRNA of CCND1 [ncRDeathDB; PMID 23155254]
- hsa-miR-34c-3p targets the mRNA of CCND1 [ncRDeathDB; PMID 23155254]
- hsa-miR-34c-5p targets the mRNA of CCND1 [ncRDeathDB; PMID 23155254]
- hsa-miR-365b-3p targets the mRNA of CCND1 [ncRDeathDB; PMID 23660406]
- hsa-miR-374a-5p targets the mRNA of CCND1 [miRTarBase; PMID 27191497]
- hsa-miR-383-3p targets the mRNA of CCND1 [ncRDeathDB; PMID 25450356]
- hsa-miR-424-3p targets the mRNA of CCND1 [ncRDeathDB; PMID 23447642]
- hsa-miR-425-5p targets the mRNA of CCND1 [miRTarBase; PMID 23174883]
- hsa-miR-454-3p;hsa-miR-454 targets the mRNA of CCND1 [miRTarBase; PMID 24505359]
- hsa-miR-455-3p targets the mRNA of CCND1 [miRTarBase; PMID 33505218]
- hsa-miR-486-3p targets the mRNA of CCND1 [miRTarBase; PMID 34080770]
- hsa-miR-490 targets the mRNA of CCND1 [miRTarBase; PMID 24440705]
- hsa-miR-502-5p targets the mRNA of CCND1 [miRTarBase; PMID 31971654]
- hsa-miR-520a targets the mRNA of CCND1 [miRTarBase; PMID 28123641]
- hsa-miR-541-5p targets the mRNA of CCND1 [miRTarBase; PMID 31590696]
- hsa-miR-545-3p targets the mRNA of CCND1 [ncRDeathDB; PMID 24505359]
- hsa-miR-545-5p targets the mRNA of CCND1 [ncRDeathDB; PMID 24505359]
- hsa-miR-603 targets the mRNA of CCND1 [miRTarBase; PMID 23384558]
- hsa-miR-646 targets the mRNA of CCND1 [miRTarBase; PMID 37155307]
- hsa-miR-708 targets the mRNA of CCND1 [miRTarBase, ncRDeathDB; PMID 23754151]
- hsa-miR-708* targets the mRNA of CCND1 [ncRDeathDB; PMID 23754151]
- hsa-miR-9 targets the mRNA of CCND1 [miRTarBase; PMID 23383271]
- hsa-miR-93-3p targets the mRNA of CCND1 [miRTarBase; PMID 34197043]
- hsa-miR-95-3p targets the mRNA of CCND1 [miRTarBase; PMID 25971210]
- hsa-miR-96-3p targets the mRNA of CCND1 [miRTarBase; PMID 31822509]
- Small molecules without a cited paper, each acts on CCND1: 126941, 208908, 2733526, 31703, 3385, 387447, 44631912, 46220502, 5330286, 6253, 82146 [CancerDrugsDB]
- Phosphorylation at Ser90 by PRKACA [HPRD, KEA, PhosphoSite, SIGNOR, phosphoELM; PMID 8058338]; PRKX [HPRD, PhosphoSite, phosphoELM]; PRKY [HPRD, PhosphoSite, phosphoELM]
- Phosphorylation at Ser197 by PRKACA [HPRD, KEA, PhosphoSite, phosphoELM; PMID 8058338]; PRKX [HPRD, PhosphoSite, phosphoELM]; PRKY [HPRD, PhosphoSite, phosphoELM]
- Phosphorylation at Ser234 by PRKACA [HPRD, KEA, PhosphoSite, SIGNOR, phosphoELM; PMID 8058338]; PRKX [HPRD, PhosphoSite, phosphoELM]; PRKY [HPRD, PhosphoSite, phosphoELM]
- Phosphorylation at Thr286 by GSK3B [HPRD, KEA, PhosphoSite, RLIMS-P, Reactome, SIGNOR, Sparser, phosphoELM; PMID 10910956, 9832503, 10766840, 11124803, 15075324, 16103118, 17570479, 10929713, 11311237, 12413951, 12459251, 14597415, 16504004, 17070615, 17359980, 18328826, 18769147, 18818515, 19071090, 19374252, 19645770, 19767775, 20548028, 21317297, 21347341, 22099186, 22470469, 22922870, 22960641, 23552696, 23565238, 23733133, 24134204, 25142862, 25591548, 26121043, 26902162, 26907733, 27546592, 27695879, 28090171, 29554905, 29969496, 30241373, 30736789, 31680960]; CHUK [BEL-Large-Corpus, HPRD, KEA, PhosphoSite, RLIMS-P, SIGNOR, Sparser, phosphoELM; PMID 10766840, 10910956, 16103118, 9832503, 15212693]; GSK3A [KEA; PMID 10766840, 10910956, 16103118, 9832503]; DYRK1A [HPRD, PhosphoSite, SIGNOR, phosphoELM; PMID 24119401]
- Phosphorylation at Thr288 by DYRK1B [KEA, PhosphoSite, SIGNOR; PMID 15075324, 15546868, 17046823]
- Binding partners, no direction known: AR [BioGRID, CancerCellMap, DIP, HINT, HPRD, NetPath, SPIKE, Wang; PMID 10344732, 16461912, 11328859, 15558026, 16713569]; CCNDBP1 [HINT, HPRD; PMID 10801854, 22453338]; DDX25 [KEGG]; ELK1 [KEGG]; EPHB2 [KEGG]; FOXO6 [KEGG]; HES1 [KEGG]; HEY1 [KEGG]; INSM1 [HPRD, Lit-BM-17, SPIKE; PMID 16569215]; JUP [KEGG]; KAT2B [BioGRID, HINT, HPRD; PMID 10318892, 11328859]; KITLG [KEGG]; MAPK1 [KEGG]; MAPK4 [KEGG]; MAPK7 [KEGG]; MCM10 [HPRD, Lit-BM-17, SPIKE; PMID 15232106, 17145710]; ORC4 [HPRD, Lit-BM-17, SPIKE; PMID 15232106, 17145710]; PCNA [Cui2007, HINT, HPRD, Wang; PMID 15681588, 33961781, 7908906]; PPARD [Cui2007, Wang]; PPP1CB [Lit-BM-17, SPIKE; PMID 17274640, 17145710]; PPP1CC [Lit-BM-17, SPIKE; PMID 17274640, 17145710]; RABGAP1L [KEGG]; RABGAP1L [KEGG]; TMEM37 [KEGG]; TRB [KEGG]; TRB [KEGG]

Intercellular roles and location: intracellular, tight junction
SIGNOR pathways: Acute Myeloid Leukemia; Tenascin-C in PDAC
NetPath pathways: Advanced glycation end-products (AGE/RAGE); Androgen receptor (AR); Prolactin; Transforming growth factor beta (TGF-beta) receptor; Wnt